Data on one enzyme class from the literature (BRENDA)
Reaction: ATP + H2O + polyamine-[polyamine-binding protein][side 1] = ADP + phosphate + polyamine[side 2] + [polyamine-binding protein][side 1]
Natural substrates and products in Escherichia coli: Pot D is the primary receptor of the polyamine transport system, which regulates the polyamine content in E. coli [Sugiyama 1996b]; ATP + H2O + putrescine-[polyamine-binding protein][side 1] -> ADP + phosphate + putrescine[side 2] + [polyamine-binding protein][side 1] [Sugiyama 2016]
Substrates and products in Escherichia coli: mechanism of polyamine binding by PotD [Sugiyama 1996a]; the following amino acids of the PotD protein are involved in binding of spermidine: Trp34, Thr35, Glu36, Tyr37, Ser83, Tyr85, Asp168, Glu171, Trp229 [Sugiyama 1996a, Kashiwagi 1993, Kashiwagi 1996, Igarashi 1999]; spermidine/out + ATP + H2O -> spermidine/in + ADP + phosphate [Sugiyama 1996a, Kashiwagi 1993, Meksuriyen 1998, Kashiwagi 1995, Sugiyama 1996b, Kashiwagi 1996]; PotA protein and PotD protein are absolutely necessary for spermidine uptake in conjugation with the two channel forming proteins PotB and PotC [Kashiwagi 1993]; Trp255, Asp257, Tyr293 and Gln327 [Kashiwagi 1996]; putrescine/out + ATP + H2O -> putrescine/in + ADP + phosphate (higher affinity for spermidine than for putrescine) [Kashiwagi 1996]; PotA protein is involved in the energy-coupling step [Igarashi 1999]; putrescine/out + ATP + H2O -> putrescine/in + ADP + phosphate (two polyamine-uptake systems: one is a putrescine-specific system and the other is a spermidine-preferential system) [Igarashi 1999]; spermidine/out + ADP + H2O -> spermidine/in + ? (the nucleotide specificity of PotA from the spermidine-preferential system in the order of decreasing activity: ATP, GTP = ADP, CTP = UTP) [Igarashi 1999]; spermidine/out + ATP + H2O -> spermidine/in + ADP + phosphate (two polyamine-uptake systems: one is a putrescine-specific system and the other is a spermidine-preferential system.The nucleotide specificity of PotA from the spermidine-preferential system in the order of decreasing activity: ATP, GTP = ADP, CTP = UTP) [Igarashi 1999]; spermidine/out + CTP + H2O -> spermidine/in + CDP + phosphate (the nucleotide specificity of PotA from the spermidine-preferential system in the order of decreasing activity: ATP, GTP = ADP, CTP = UTP) [Igarashi 1999]; spermidine/out + GTP + H2O -> spermidine/in + GDP + phosphate (the nucleotide specificity of PotA from the spermidine-preferential system in the order of decreasing activity: ATP, GTP = ADP, CTP = UTP) [Igarashi 1999]; spermidine/out + UTP + H2O -> spermidine/in + UDP + phosphate (the nucleotide specificity of PotA from the spermidine-preferential system in the order of decreasing activity: ATP, GTP = ADP, CTP = UTP) [Igarashi 1999]; spermine/out + ATP + H2O -> spermine/in + ADP + phosphate (two polyamine-uptake systems: one is a putrescine-specific system and the other is a spermidine-preferential system) [Igarashi 1999]; ATP + H2O + spermidine/out -> ADP + phosphate + spermidine/in (the spermidine-preferential system, encoded by the genes potFGHI, can trasport both spermidine and putrescine) [Kashiwagi 2002]
Substrates and products in Escherichia coli: ATP + H2O + putrescine/out <=> ADP + phosphate + putrescine/in (putrescine-ornithine antiporter, encoded by the gene potE) [Igarashi 2001]; ATP + H2O + putrescine/out -> ADP + phosphate + putrescine/in (the putrescine-specific system, encoded by the genes potABCD, is specific for this polyamine) [Igarashi 2001]; ATP + H2O + spermidine/out -> ADP + phosphate + spermidine/in (the spermidine-preferential system, encoded by the genes potFGHI, can transport both spermidine and putrescine) [Igarashi 2001]
Cofactors in Escherichia coli: ATP [Sugiyama 2016]
Metals and ions in Escherichia coli: Mg2+ (reaction of spermine and ATP is enhanced by formation of an anti oriented ternary complex containing ATP, Mg2+ and spermine) [Meksuriyen 1998]; Mg2+ (ATPase activity of PotA is dependent on Mg2+) [Kashiwagi 1995]; Mg2+ (required) [Sugiyama 2016]
Inhibitors (-) in Escherichia coli: NEM (inhibits ATPase activity of Pot A) [Kashiwagi 1995]; PCMB (inhibits ATPase activity of Pot A) [Kashiwagi 1995]; spermidine (inhibits ATPase activity of Pot A) [Kashiwagi 1995]; spermidine (non competitive to ATP, acting as a feedback inhibitor of the spermidine transport) [Kashiwagi 2002]
KM in Escherichia coli: PotD binds spermidine with a 0.0032 mM dissociation constant [Kashiwagi 1993]; 0.12 mM for ATP (in presence of spermine) [Meksuriyen 1998]; 0.2 mM for ATP (without spermine) [Meksuriyen 1998]; 0.385 mM for ATP (ATPase activity of PotA) [Kashiwagi 1995, Igarashi 1999]; dissociation constant of spermidine and putrescine of the spermidine-preferential uptake system in presence of 1 mM Mg2+ and 100 mM K+ at pH 7.5 are 0.0032 mM and 0.1 mM [Igarashi 1999]; 0.318 mM for ATP (ATPase activity of the mutant L76P potA subunit) [Kashiwagi 2002]; 0.39 mM for ATP (ATPase activity of the potA subunit) [Kashiwagi 2002]; 0.481 mM for ATP (ATPase activity of the mutant E297Q potA subunit) [Kashiwagi 2002]; 0.633 mM for ATP (ATPase activity of the mutant E297K potA subunit) [Kashiwagi 2002]; 0.855 mM for ATP (ATPase activity of the mutant E297D potA subunit) [Kashiwagi 2002]; 1.49 mM for ATP (ATPase activity of the potABC complex) [Kashiwagi 2002]; 2 mM for ATP (ATPase activity of the mutant F47L potA subunit) [Kashiwagi 2002]; 2.6 mM for ATP (ATPase activity of the mutant L60F potA subunit) [Kashiwagi 2002]; 7 mM for ATP (ATPase activity of the mutant F27L potA subunit) [Kashiwagi 2002]; 0.001 mM for spermidine/out (spermidine-preferential system) [Igarashi 2001]; 0.0015 mM for putrescine/out (spermidine-preferential system) [Igarashi 2001]; 0.005 mM for putrescine/out (putrescine-specific system) [Igarashi 2001]; 0.385 mM for ATP (ATPase activity of the potA subunit in the spermidine-preferential system) [Igarashi 2001]
Specific activity in Escherichia coli: 0.4 µmol/min/mg (ATPase activity of the potA subunit in the spermidine-preferential system) [Igarashi 2001]
Function in Escherichia coli: evolution (SapABCDF is specifically distributed within gamma-proteobacteria) [Sugiyama 2016]; malfunction (deletion of sapBCDF significantly decreases putrescine levels in the cell culture supernatant, and the DELTAsapBCDF strain does not facilitate uptake of putrescine from the culture supernatant. Complementation of the deletion mutant with the sapBCDF genes restores putrescine levels in the culture supernatant. Putrescine concentration of the culture supernatant is not influenced by DELTAsapA but is affected by DELTAsapBCDF. The Escherichia coli DELTAsapBCDF strain does not show affected resistance to antimicrobial peptide LL-37t) [Sugiyama 2016]; metabolism (the enzyme complex SapBCDF exports putrescine from Escherichia coli cells to the culture supernatant, which is the natural function of the SapBCDF proteins, while PotABCD is a spermidine transporter of the ABC transporter family that takes up putrescine with lower affinity. Mechanism of polyamine export from bacterial cells to the intestinal lumen. PuuP is a putrescine importer dependent on proton-motive force and is indispensable when Escherichia coli grows on putrescine as a sole carbon or nitrogen source. PlaP is a proton-dependent putrescine importer that is important when Escherichia coli exhibits surface motility. PotE is responsible for both excretion and uptake of putrescine. PotE is a proton-dependent putrescine importer at neutral pH, but at acidic pH PotE is a putrescine-ornithine antiporter) [Sugiyama 2016]; physiological function (the natural function of the SapBCDF enzyme complex is the export of putrescine, Escherichia coli can grow on putrescine as a sole carbon or nitrogen source) [Sugiyama 2016]
Localisation in Escherichia coli: periplasm (PotD is a periplasmic binding protein) [Sugiyama 1996b]; membrane (PotB and PotC contain six putative transmembrane segments linked by hydrophobic segments of variable length) [Igarashi 1999]
Source tissue in Escherichia coli: cell culture (Escherichia coli can grow on putrescine as a sole carbon or nitrogen source) [Sugiyama 2016]
Variants in Escherichia coli: C26A (no loss of ATPase activity) [Kashiwagi 1995]; C276A (no loss of ATPase activity) [Kashiwagi 1995]; C54T (mutated PotA protein loses both ATPase and spermidine uptake activity) [Kashiwagi 1995]; D172N (potA subunit, inactive mutant) [Kashiwagi 2002]; E297D (potA subunit, spermidine uptake activity is greately reduced) [Kashiwagi 2002]; E297K (potA subunit, spermidine uptake activity is reduced) [Kashiwagi 2002]; E297Q (potA subunit, spermidine uptake activity is greately reduced) [Kashiwagi 2002]; F27L (potA subunit, spermidine uptake activity is reduced) [Kashiwagi 2002]; F47L (potA subunit, spermidine uptake activity is reduced) [Kashiwagi 2002]; L60F (potA subunit, spermidine uptake activity is reduced) [Kashiwagi 2002]; L76P (spermidine uptake activity is reduced) [Kashiwagi 2002]; construction of mutants truncated at the carboxylic terminal domain of the potA subunit, these mutants have reduced activity [Kashiwagi 2002]; generation of several sap gene deletion mutants, phenotypes, overview. Deletion of sapBCDF significantly decreases putrescine levels in the cell culture supernatant, and the DELTAsapBCDF strain does not facilitate uptake of putrescine from the culture supernatant. Complementation of the deletion mutant with the sapBCDF genes restores putrescine levels in the culture supernatant. Putrescine concentration of the culture supernatant is not influenced by DELTAsapA but is affected by DELTAsapBCDF. The Escherichia coli DELTAsapBCDF strain does not show affected resistance to antimicrobial peptide LL-37t [Sugiyama 2016]
Subunits in Escherichia coli: the enzyme is a ATP-binding cassette transporter [Sugiyama 1996a, Kashiwagi 1993, Meksuriyen 1998, Kashiwagi 1995, Sugiyama 1996b, Kashiwagi 1996, Igarashi 1999]; PotA protein and PotD protein are absolutely necessary for spermidine uptake in conjugation with the two channel forming proteins PotB and PotC [Kashiwagi 1993]; the PotD protein consists of two domains with an alterating beta-alpha-beta topology [Sugiyama 1996b]; the spermidine-preferential uptake system consists of 4 proteins, that are all necessary for spermidine uptake: PotA, PotB, PotC and PotD. The calculated molecular weights are 43000 Da for PotA, 31000 Da for PotB, 29000 Da for PotC and 39000 Da for PotD. The putrescine-uptake system consists of the 4 proteins: PotF, PotG, PotH and PotI. All 4 proteins are necessary for maximal putrescine transport. PotF is a 38000 Da putrescine binding protein, PotG is a 45000 Da membrane-associated ATPase, PotH and PotI are 31000-35000 Da channel-forming proteins [Igarashi 1999]; oligomer (? * 38000 + ? * 45000 + ? * 31000 + ? * 35000, potF, potG, potH and potI subunits respectively, putrescine-specific system, calculated from amino acid sequence) [Igarashi 2001]; oligomer (? * 43000 + ? * 31000 + ? * 29000 + ? * 39000, potA, potB, potC and potD subunits respectively, spermidine-preferential system, calculated from amino acid sequence) [Igarashi 2001]
Molecular weight in Escherichia coli: 29000 Da (? * 43000 + ? * 31000 + ? * 29000 + ? * 39000, potA, potB, potC and potD subunits respectively, spermidine-preferential system, calculated from amino acid sequence) [Igarashi 2001]; 31000 Da (? * 38000 + ? * 45000 + ? * 31000 + ? * 35000, potF, potG, potH and potI subunits respectively, putrescine-specific system, calculated from amino acid sequence) [Igarashi 2001]; 31000 Da (? * 43000 + ? * 31000 + ? * 29000 + ? * 39000, potA, potB, potC and potD subunits respectively, spermidine-preferential system, calculated from amino acid sequence) [Igarashi 2001]; 35000 Da (? * 38000 + ? * 45000 + ? * 31000 + ? * 35000, potF, potG, potH and potI subunits respectively, putrescine-specific system, calculated from amino acid sequence) [Igarashi 2001]; 38000 Da (? * 38000 + ? * 45000 + ? * 31000 + ? * 35000, potF, potG, potH and potI subunits respectively, putrescine-specific system, calculated from amino acid sequence) [Igarashi 2001]; 39000 Da (? * 43000 + ? * 31000 + ? * 29000 + ? * 39000, potA, potB, potC and potD subunits respectively, spermidine-preferential system, calculated from amino acid sequence) [Igarashi 2001]; 43000 Da (? * 43000 + ? * 31000 + ? * 29000 + ? * 39000, potA, potB, potC and potD subunits respectively, spermidine-preferential system, calculated from amino acid sequence) [Igarashi 2001]; 45000 Da (? * 38000 + ? * 45000 + ? * 31000 + ? * 35000, potF, potG, potH and potI subunits respectively, putrescine-specific system, calculated from amino acid sequence) [Igarashi 2001]
Crystal structure in Escherichia coli: PotD protein complexed with spermidine [Sugiyama 1996a]; PotF-putrescine complex [Igarashi 1999]; crystallization of the potD subunit and a potF - putrescine complex [Igarashi 2001]
Cloning in Escherichia coli: sapABCDF operon [Sugiyama 2016]
Purification in Escherichia coli: PotA protein [Kashiwagi 1995]; PotD protein [Igarashi 1999]
Substrates and products in Streptococcus suis: ATP + H2O + polyamine-[polyamine-binding protein][side 1] -> ADP + phosphate + polyamine[side 2] + [polyamine-binding protein][side 1] [Liu 2018]; ATP + H2O + spermidine-[polyamine-binding protein][side 1] -> ADP + phosphate + spermidine[side 2] + [polyamine-binding protein][side 1] [Liu 2018]; ATP + H2O + spermine-[polyamine-binding protein][side 1] -> ADP + phosphate + spermine[side 2] + [polyamine-binding protein][side 1] [Liu 2018]; PotD binding assays and ATPase activity assays of PotA are performed. A preference for extracellular polyamines in Streptococcus suis is identified as spermidine, spermine, putrescine in descending order, the uptake is competitive among the three [Liu 2018]
Cofactors in Streptococcus suis: ATP [Liu 2018]
Metals and ions in Streptococcus suis: Mg2+ (required) [Liu 2018]
Inhibitors (-) in Streptococcus suis: putrescine does not inhibit the ATPase activity of PotA [Liu 2018]; spermidine (inhibits the ATPase activity of PotA) [Liu 2018]; spermine (strongly inhibits the ATPase activity of PotA) [Liu 2018]
Function in Streptococcus suis: malfunction (PotA deletion disrupts normal peptidoglycan synthesis and hampers cell elongation. In contrast to the wild-type, the mutant DELTApotA exhibits elongated chain length and abnormal cell division morphology. Phenotypic changes are attributed to be the upregulation of genes involved in peptidoglycan (PG) synthesis and hydrolysis in DELTApotA. Cultivation of strain SC-19 in presence of excessive spermidine or spermine displays attenuated growth) [Liu 2018]; the putative potABCD operon is co-transcribed with gene murB encoding UDP-N-acetylenolpyruvoylglucosamine reductase, EC 1.3.1.98, also involved in peptidoglycan synthesis [Liu 2018]; physiological function (the polyamine transport system PotABCD in Streptococcus suis can uptake polyamines preferably spermidine and spermine. Spermidine and putrescine have been found to be constituents of the cell wall peptidoglycan, these molecules maintain the integrity of the cell surface structure and normal cell growth. The known de novo synthesis pathway is not observed in strain SC-19 according to the genome of the strain. Regulatory roles of polyamine on polyamine transport and peptidoglycan (PG) synthesis. Polyamines function not only as feedback regulators of PotA by inhibiting PotA activity but also as regulators on potABCD and genes involved in PG synthesis. The binding of high-concentration spermidine to PotA decreases the ATPase activity and inhibits polyamine transport. PotD can downregulate the transcription of the potABCD operon. Thus, both receptor and ligand can function as feedback regulators of polyamine transport) [Liu 2018]
Localisation in Streptococcus suis: membrane [Liu 2018]
Subunits in Streptococcus suis: x * 49000, recombinant His-tagged PotA, SDS-PAGE, x * 38000, recombinant His-tagged PotD, SDS-PAGE [Liu 2018]
pH optimum in Streptococcus suis: 6.8 (assay at) [Liu 2018]
Temperature optimum in Streptococcus suis: 37 °C (assay at) [Liu 2018]
Cloning in Streptococcus suis: potABCD operon, genetic organization analysis, only one operon encoding a polyamine transport system (potABCD) is identified in the Streptococcus suis genome, sequence comparisons, the putative potABCD operon is co-transcribed with gene murB encoding UDP-N-acetylenolpyruvoylglucosamine reductase, EC 1.3.1.98, quantitative real-time PCR expression analysis of murB-potABCD operon in both wild-type and DELTApotA mutant strains. Recombinant expression of genes potA and potD, encoding PotA and PotD, in Escherichia coli strain BL21(DE3) as His-tagged proteins [Liu 2018]
Purification in Streptococcus suis: recombinant His-tagged PotA and PotD from Escherichia coli strain BL21(DE3) by nickel affinity chromataography [Liu 2018]
Natural substrates and products in Nostoc sp. PCC 7120 = FACHB-418: ATP + H2O + polyamine-[polyamine-binding protein][side 1] -> ADP + phosphate + polyamine[side 2] + [polyamine-binding protein][side 1] [Burnat 2018]
Substrates and products in Nostoc sp. PCC 7120 = FACHB-418: ATP + H2O + putrescine-[polyamine-binding protein][side 1] -> ADP + phosphate + putrescine[side 2] + [polyamine-binding protein][side 1] [Burnat 2018]; ATP + H2O + spermidine-[polyamine-binding protein][side 1] -> ADP + phosphate + spermidine[side 2] + [polyamine-binding protein][side 1] [Burnat 2018]
Cofactors in Nostoc sp. PCC 7120 = FACHB-418: ATP [Burnat 2018]
Metals and ions in Nostoc sp. PCC 7120 = FACHB-418: Mg2+ (required) [Burnat 2018]
Function in Nostoc sp. PCC 7120 = FACHB-418: malfunction (inactivation of the gene cluster potADB, encoding a polyamine ABC transporter disrupted diazotrophic growth, corroborates the importance of polyamine homeostasis in Nostoc sp. PCC 7120) [Burnat 2018]; ABC uptake transporters typically comprise one periplasmic solute-binding protein (SBP), two integral membrane proteins (transmembrane domains [TMD]) and two nucleotide-binding domains (NBD) that hydrolyze ATP in the cytoplasm, in which the TMD and NBD may be homo- or heterodimers [Burnat 2018]
Localisation in Nostoc sp. PCC 7120 = FACHB-418: membrane [Burnat 2018]
Variants in Nostoc sp. PCC 7120 = FACHB-418: inactivation of the gene cluster potADB [Burnat 2018]
Cloning in Nostoc sp. PCC 7120 = FACHB-418: gene cluster potADB, or genes all5044, all5043, and all5042, encoding a polyamine ABC transporter, DELTAall5044-all5042::C.S3 [Burnat 2018]
Substrates and products in Streptococcus suis SC-19: ATP + H2O + polyamine-[polyamine-binding protein][side 1] -> ADP + phosphate + polyamine[side 2] + [polyamine-binding protein][side 1] [Liu 2018]; ATP + H2O + spermidine-[polyamine-binding protein][side 1] -> ADP + phosphate + spermidine[side 2] + [polyamine-binding protein][side 1] [Liu 2018]; ATP + H2O + spermine-[polyamine-binding protein][side 1] -> ADP + phosphate + spermine[side 2] + [polyamine-binding protein][side 1] [Liu 2018]; PotD binding assays and ATPase activity assays of PotA are performed. A preference for extracellular polyamines in Streptococcus suis is identified as spermidine, spermine, putrescine in descending order, the uptake is competitive among the three [Liu 2018]
Natural substrates and products in Nostoc sp. PCC 7120 = FACHB-418 SAG 25.82 / Nostoc sp. PCC 7120 = FACHB-418 UTEX 2576: ATP + H2O + polyamine-[polyamine-binding protein][side 1] -> ADP + phosphate + polyamine[side 2] + [polyamine-binding protein][side 1] [Burnat 2018]
Substrates and products in Nostoc sp. PCC 7120 = FACHB-418 SAG 25.82 / Nostoc sp. PCC 7120 = FACHB-418 UTEX 2576: ATP + H2O + putrescine-[polyamine-binding protein][side 1] -> ADP + phosphate + putrescine[side 2] + [polyamine-binding protein][side 1] [Burnat 2018]; ATP + H2O + spermidine-[polyamine-binding protein][side 1] -> ADP + phosphate + spermidine[side 2] + [polyamine-binding protein][side 1] [Burnat 2018]
Subunits in Archaeoglobus fulgidus / Borreliella burgdorferi / Haemophilus influenzae / Mycoplasma genitalium / Mycoplasma pneumoniae / Treponema pallidum: the enzyme is a ATP-binding cassette transporter [Igarashi 1999]
Natural substrates and products in Escherichia coli MG1655: ATP + H2O + putrescine-[polyamine-binding protein][side 1] -> ADP + phosphate + putrescine[side 2] + [polyamine-binding protein][side 1] [Sugiyama 2016]

Enzyme: EC 7.6.2.11: ABC-type polyamine transporter.
Class: Translocases > Catalysing the translocation of other compounds > Linked to the hydrolysis of a nucleoside triphosphate
Synonyms: polyamine-transporting ATPase, putrescine exporter, SapBCDF, SapA, putrescine export system permease protein, SapB, SapC, putrescine export system ATP-binding protein, potABCD, polyamine transport system, spermidine/putrescine import ATP-binding protein, PotA, spermidine/putrescine ABC transporter permease, spermidine/putrescine ABC transporter permease I, Spermidine/putrescine ABC transporter permease protein, PotB, PotC, PotD, spermidine/putrescine-binding periplasmic protein, potADB, polyamine ABC transporter, polyamine-binding protein of polyamine ABC transporter, permease protein of polyamine ABC transporter, all5044, all5043, all5042
Protein in Escherichia coli: studied in [Sugiyama 1996a, Kashiwagi 1993, Meksuriyen 1998, Kashiwagi 1995, Sugiyama 1996b, Kashiwagi 1996, Igarashi 1999, Kashiwagi 2002, Igarashi 2001]; sapA (Q47622), sapB (P0AGH3), sapC (P0AGH5), sapD (P0AAH4), sapF (P0AAH8) (genes sapABCDF encoding probable ABC transporter periplasmic-binding protein SapA, putrescine export system permease proteins SapB and SapC, putrescine export system ATP-binding proteins SapD and SapF) [Sugiyama 2016]
Names used in Escherichia coli: putrescine export system ATP-binding protein [Sugiyama 2016]; putrescine export system permease protein [Sugiyama 2016]; putrescine exporter [Sugiyama 2016]; SapA [Sugiyama 2016]; SapB [Sugiyama 2016]; SapBCDF [Sugiyama 2016]; SapC [Sugiyama 2016]
Protein in Streptococcus suis: A0A142UTH4, A0A0K2E5X6, G7SFQ8, A0A116LEI2 (genes potA, potB, potC, and potD encoding spermidine/putrescine import ATP-binding protein PotA, spermidine/putrescine ABC transporter permease PotB, spermidine/putrescine ABC transporter permease protein PotC, and spermidine/putrescine-binding periplasmic protein PotD; isolated from a diseased pig in Sichuan province of China) [Liu 2018]
Names used in Streptococcus suis: polyamine transport system [Liu 2018]; PotA [Liu 2018]; potABCD [Liu 2018]; PotB [Liu 2018]; PotC [Liu 2018]; PotD [Liu 2018]; spermidine/putrescine ABC transporter permease [Liu 2018]; spermidine/putrescine ABC transporter permease I [Liu 2018]; Spermidine/putrescine ABC transporter permease protein [Liu 2018]; spermidine/putrescine import ATP-binding protein [Liu 2018]; spermidine/putrescine-binding periplasmic protein [Liu 2018]
Protein in Nostoc sp. PCC 7120 = FACHB-418: potA (Q8YM92), Q8YM93, Q8YM94 (genes all5044, all5043, and all5042, encoding spermidine/putrescine import ATP-binding protein PotA, polyamine-binding protein of polyamine ABC transporter PotD, and permease protein of polyamine ABC transporter PotB; i.e. Anabaena sp. PCC 7120) [Burnat 2018]
Names used in Nostoc sp. PCC 7120 = FACHB-418: all5042 [Burnat 2018]; all5043 [Burnat 2018]; all5044 [Burnat 2018]; permease protein of polyamine ABC transporter [Burnat 2018]; polyamine ABC transporter [Burnat 2018]; polyamine-binding protein of polyamine ABC transporter [Burnat 2018]; PotA [Burnat 2018]; potADB [Burnat 2018]; PotB [Burnat 2018]; PotD [Burnat 2018]; spermidine/putrescine import ATP-binding protein [Burnat 2018]
Protein in Streptococcus suis SC-19: A0A142UTH4, A0A0K2E5X6, G7SFQ8, A0A116LEI2 (genes potA, potB, potC, and potD encoding spermidine/putrescine import ATP-binding protein PotA, spermidine/putrescine ABC transporter permease PotB, spermidine/putrescine ABC transporter permease protein PotC, and spermidine/putrescine-binding periplasmic protein PotD; isolated from a diseased pig in Sichuan province of China) [Liu 2018]
Protein in Nostoc sp. PCC 7120 = FACHB-418 SAG 25.82 / Nostoc sp. PCC 7120 = FACHB-418 UTEX 2576: potA (Q8YM92), Q8YM93, Q8YM94 (genes all5044, all5043, and all5042, encoding spermidine/putrescine import ATP-binding protein PotA, polyamine-binding protein of polyamine ABC transporter PotD, and permease protein of polyamine ABC transporter PotB; i.e. Anabaena sp. PCC 7120) [Burnat 2018]
Protein in Archaeoglobus fulgidus / Borreliella burgdorferi / Haemophilus influenzae / Mycoplasma genitalium / Mycoplasma pneumoniae / Treponema pallidum: studied in [Igarashi 1999]
Protein in Escherichia coli MG1655: sapA (Q47622), sapB (P0AGH3), sapC (P0AGH5), sapD (P0AAH4), sapF (P0AAH8) (genes sapABCDF encoding probable ABC transporter periplasmic-binding protein SapA, putrescine export system permease proteins SapB and SapC, putrescine export system ATP-binding proteins SapD and SapF) [Sugiyama 2016]

References:
[Sugiyama 1996a] Sugiyama, S.; Matsuo, Y.; Maenaka, K.; Vassylyev, D.G.; Matsushima, M.; Kashiwagi, K.; Igarashi, K.; Mirikawa, K. The 1.8-A X-ray structure of the Escherichia coli PotD protein complexed with spermidine and the mechanism of polyamine binding (1996), Protein Sci., 5, 1984-1990.
[Kashiwagi 1993] Kashiwagi, K.; Miyamoto, S.; Nukui, E.; Kobayashi, H.; Igarashi, K. Functions of PotA and PotD proteins in spermidine-preferential uptake system in Escherichia coli (1993), J. Biol. Chem., 268, 19358-19363.
[Meksuriyen 1998] Meksuriyen, D.; Fukuchi-Shimogori, T.; Tomitori, H.; Kashiwagi, K.; Toida, T.; Imanari, T.; Kawai, G.; Igarashi, K. Formation of a complex containing ATP, Mg2+, and spermine. Structural evidence and biological significance (1998), J. Biol. Chem., 273, 30939-30944.
[Kashiwagi 1995] Kashiwagi, K.; Endo, H.; Kobayashi, H.; Igarashi, K. Spermidine-preferential uptake system in Escherichia coli. ATP hydrolysis by PotA protein and its association with membranes (1995), J. Biol. Chem., 270, 25377-25382.
[Sugiyama 1996b] Sugiyama, S.; Vassylyev, D.G.; Matsushima, M.; Kashiwagi, K.; Igarashi, K.; Morikawa, K. Crystal structure of potD, the primary receptor of the poylamine transport system in Escherichia coli (1996), J. Biol. Chem., 271, 9519-9525.
[Kashiwagi 1996] Kashiwagi, K.; Pistocchi, R.; Shibuya, S.; Sugiyama, S; Morikawa, K.; Igarashi, K. Spermidine-preferential uptake system in Escherichia coli. Identification of amino acids involved in polyamine binding in PotD proteins (1996), J. Biol. Chem., 271, 12205-12208.
[Igarashi 1999] Igarashi, K.; Kashiwagi, K. Polyamine transport in bacteria and yeast (1999), Biochem. J., 344, 633-642.
[Kashiwagi 2002] Kashiwagi, K.; Innami, A.; Zenda, R.; Tomitori, H.; Igarashi, K. The ATPase activity and the functional domain of PotA, a component of the sermidine-preferential uptake system in Escherichia coli (2002), J. Biol. Chem., 277, 24212-24219.
[Igarashi 2001] Igarashi, K.; Ito, K.; Kashiwagi, K. Polyamine uptake systems in Escherichia coli (2001), Res. Microbiol., 152, 271-278.
[Sugiyama 2016] Sugiyama, Y.; Nakamura, A.; Matsumoto, M.; Kanbe, A.; Sakanaka, M.; Higashi, K.; Igarashi, K.; Katayama, T.; Suzuki, H.; Kurihara, S. A novel putrescine exporter SapBCDF of Escherichia coli (2016), J. Biol. Chem., 291, 26343-26351 .
[Liu 2018] Liu, W.; Tan, M.; Zhang, C.; Xu, Z.; Li, L.; Zhou, R. Functional characterization of murB-potABCD operon for polyamine uptake and peptidoglycan synthesis in Streptococcus suis (2018), Microbiol. Res., 207, 177-187 .
[Burnat 2018] Burnat, M.; Li, B.; Kim, S.; Michael, A.; Flores, E. Homospermidine biosynthesis in the cyanobacterium Anabaena requires a deoxyhypusine synthase homologue and is essential for normal diazotrophic growth (2018), Mol. Microbiol., 109, 763-780 .